Reactive Oxygen Species
Cyprinus carpio, Comparative Toxicogenomics Database, MeSH D017382

Interactions in context:
- [cyanoginosin LR results in increased abundance of Reactive Oxygen Species] which results in increased expression of BCL2 mRNA (PMID 24376844)
- [cyanoginosin LR results in increased abundance of Reactive Oxygen Species] which results in increased expression of MAPK8A mRNA (PMID 24376844)

Effects on cell and tissue processes:
- Acetylcysteine inhibits the reaction [[cyanoginosin LR results in increased abundance of Reactive Oxygen Species] which results in decreased microtubule cytoskeleton organization], in Liver, Hepatocytes (PMID 24376844)
- [cyanoginosin LR results in increased abundance of Reactive Oxygen Species] which results in decreased microtubule cytoskeleton organization, in Liver, Hepatocytes (PMID 24376844)
- [cyanoginosin LR results in increased abundance of Reactive Oxygen Species] which results in increased positive regulation of apoptotic process, in Liver, Hepatocytes (PMID 24376844)
- [Arsenic affects reactive oxygen species metabolic process] which results in increased abundance of Reactive Oxygen Species, in Kidney (PMID 32544558)
- [Arsenic affects reactive oxygen species metabolic process] which results in increased abundance of Reactive Oxygen Species, in Heart (PMID 31344536)
- [bisphenol A affects reactive oxygen species metabolic process] which results in increased abundance of Reactive Oxygen Species, in Brain (PMID 39244053)
- [Chlorpyrifos affects reactive oxygen species metabolic process] which results in increased abundance of Reactive Oxygen Species, in Neutrophils (PMID 30881588)
- [[Chlorpyrifos co-treated with Tetradecanoylphorbol Acetate] affects reactive oxygen species metabolic process] which results in increased abundance of Reactive Oxygen Species, in Neutrophils (PMID 30881588)
- [[necrostatin-1 co-treated with Chlorpyrifos co-treated with Tetradecanoylphorbol Acetate] affects reactive oxygen species metabolic process] which results in increased abundance of Reactive Oxygen Species, in Neutrophils (PMID 30881588)
- [[necrostatin-1 co-treated with Tetradecanoylphorbol Acetate] affects reactive oxygen species metabolic process] which results in increased abundance of Reactive Oxygen Species, in Neutrophils (PMID 30881588)
- pomegranate fruit rind inhibits the reaction [[bisphenol A affects reactive oxygen species metabolic process] which results in increased abundance of Reactive Oxygen Species], in Brain (PMID 39244053)
- [Tetradecanoylphorbol Acetate affects reactive oxygen species metabolic process] which results in increased abundance of Reactive Oxygen Species, in Neutrophils (PMID 30881588)
- [Trichlorfon affects reactive oxygen species metabolic process] which results in increased abundance of Reactive Oxygen Species, in Intestines (PMID 31887601)
- Zinc inhibits the reaction [[Arsenic affects reactive oxygen species metabolic process] which results in increased abundance of Reactive Oxygen Species], in Kidney (PMID 32544558)
- Zinc inhibits the reaction [[Arsenic affects reactive oxygen species metabolic process] which results in increased abundance of Reactive Oxygen Species], in Heart (PMID 31344536)
